LY 341495
organism not stated, Comparative Toxicogenomics Database, MeSH C114624

LY 341495 results in decreased activity of protein:
- GRM2, GRM3 (PMID 16914679)

Interactions in context:
- LY 341495 binds to and results in decreased activity of GRM2 protein (PMID 16000629, 18673447, 19887067)
- LY 341495 binds to and results in decreased activity of GRM3 protein (PMID 16000629, 19887067, 19895667)
